Pathway figure: Decoding the Role of Astrocytes in the Entorhinal Cortex in Alzheimer’s Disease Using High-Dimensional Single-Nucleus RNA Sequencing Data and Next-Generation Knowledge Discovery Methodologies: Focus on Drugs and Natural Product Remedies for Dementia
Paper: Decoding the Role of Astrocytes in the Entorhinal Cortex in Alzheimer’s Disease Using High-Dimensional Single-Nucleus RNA Sequencing Data and Next-Generation Knowledge Discovery Methodologies: Focus on Drugs and Natural Product Remedies for Dementia. Peter Natesan Pushparaj, et al. Front Pharmacol. 2021;12:720170. PMC8918735, F8
Candidate Homo sapiens genes, from OCR of the figure and alias matching: GEM, BAD, FAS
Candidate Mus musculus genes, from OCR of the figure and alias matching: Exa, Gem, Bad, Em, te, Fas, Tag

Caption: iPathwayGuide analysis shows the differentially regulated genes in the KEGG neurodegeneration pathway (multiple diseases) in the astrocytes of the AD group (AD00206) compared to the astrocytes of the healthy control group (AD00201).
